SLC8A1 (Homo sapiens): relations recorded in Comparative Toxicogenomics Database
Pathway Commons computed the links between genes from records about chemicals. Many just mean that two genes share a chemical or a treatment in the cited papers.

SLC8A1 changes the state of A1BG [PMID 10329968, 23896426]; A2M [PMID 10329968, 23896426]; AGT [PMID 10329968, 23896426]; AHSG [PMID 10329968, 23896426]; ALB [PMID 10329968, 23896426]; AMBP [PMID 10329968, 23896426]; APCS [PMID 1374913, 8021246, 8114934, 10329968, 12406570, 20298697 and 2 more]; APOA1 [PMID 10329968, 23896426]; APOA2 [PMID 10329968, 23896426]; APOA4 [PMID 10329968, 23896426]; APOB [PMID 10329968, 23896426]; APOC2 [PMID 10329968, 23896426]; APOC3 [PMID 10329968, 23896426]; APOD [PMID 10329968, 23896426]; APOE [PMID 10329968, 23896426]; APOL1 [PMID 10329968, 23896426]; APP [PMID 10329968, 15699049]; C1QB [PMID 10329968, 23896426]; C1R [PMID 10329968, 23896426]; C1S [PMID 10329968, 23896426]; C3 [PMID 10329968, 23896426]; C4B [PMID 10329968, 23896426]; C4BPA [PMID 10329968, 23896426]; C5 [PMID 10329968, 23896426]; C6 [PMID 10329968, 23896426].
SLC8A1 changes the state of C7 [PMID 10329968, 23896426]; C8A [PMID 10329968, 23896426]; C8B [PMID 10329968, 23896426]; C8G [PMID 10329968, 23896426]; C9 [PMID 10329968, 23896426]; CASP1 [PMID 10329968, 31943712]; CASP3 [PMID 10329968, 20577783, 24068677, 24840272, 29115570, 31943712 and 1 more]; CASP7 [PMID 10329968, 24068677]; CASP8 [PMID 10329968, 24840272]; CASP9 [PMID 10329968, 29115570, 31953414]; CCL2 [PMID 10329968, 24840272]; CDC20 [PMID 10329968, 16497171]; CFB [PMID 10329968, 23896426]; CFH [PMID 10329968, 23896426]; CFI [PMID 10329968, 23896426]; CLU [PMID 10329968, 23896426]; CP [PMID 10329968, 23896426]; CPN1 [PMID 10329968, 23896426]; F12 [PMID 10329968, 23896426]; F2 [PMID 10329968, 23896426]; FGA [PMID 10329968, 23896426]; FN1 [PMID 10329968, 23896426]; GC [PMID 10329968, 23896426]; GSN [PMID 10329968, 23896426]; HBA1 [PMID 10329968, 23896426].
SLC8A1 changes the state of HBA2 [PMID 10329968, 23896426]; HBB [PMID 10329968, 23896426]; HDAC8 [PMID 10329968, 16681389]; HP [PMID 10329968, 23896426]; HPR [PMID 10329968, 23896426]; HPX [PMID 10329968, 23896426]; HRG [PMID 10329968, 23896426]; HRNR [PMID 10329968, 23896426]; HTN3 [PMID 10329968, 21741339]; IGFALS [PMID 10329968, 23896426]; IGH [PMID 10329968, 23896426]; IGHA1 [PMID 10329968, 23896426]; IGHG4 [PMID 10329968, 23896426]; IGHM [PMID 10329968, 23896426]; IGHV3-49 [PMID 10329968, 23896426]; IGKV1-17 [PMID 10329968, 23896426]; IGKV3-20 [PMID 10329968, 23896426]; IGKV3D-15 [PMID 10329968, 23896426]; IGL [PMID 10329968, 23896426]; IGLV1-51 [PMID 10329968, 23896426]; IGLV3-21 [PMID 10329968, 23896426]; IL5 [PMID 10329968, 15059101]; IL6 [PMID 10329968, 22287454, 35623502]; ITIH1 [PMID 10329968, 23896426]; ITIH2 [PMID 10329968, 23896426].
SLC8A1 changes the state of ITIH3 [PMID 10329968, 23896426]; ITIH4 [PMID 10329968, 23896426]; JCHAIN [PMID 10329968, 23896426]; KNG1 [PMID 10329968, 23896426]; KRT1 [PMID 10329968, 23896426]; KRT10 [PMID 10329968, 23896426]; KRT14 [PMID 10329968, 23896426]; KRT16 [PMID 10329968, 23896426]; KRT2 [PMID 10329968, 23896426]; KRT5 [PMID 10329968, 23896426]; KRT6C [PMID 10329968, 23896426]; KRT9 [PMID 10329968, 23896426]; LBP [PMID 10329968, 23896426]; LRG1 [PMID 10329968, 23896426]; MMP2 [PMID 10329968, 21401309]; NOS3 [PMID 10329968, 23788629]; ORM2 [PMID 10329968, 23896426]; PARP1 [PMID 10329968, 25549802, 29115570]; PGLYRP2 [PMID 10329968, 23896426]; PLG [PMID 10329968, 23896426]; PON1 [PMID 10329968, 23896426]; PPBP [PMID 10329968, 23896426]; PRNP [PMID 10329968, 17126907]; PROS1 [PMID 10329968, 23896426]; PTK2 [PMID 10329968, 20577783, 21376802, 23776134].
SLC8A1 changes the state of PZP [PMID 10329968, 23896426]; SCO1 [PMID 10329968, 16735468]; SELENOP [PMID 10329968, 23896426]; SERPINA1 [PMID 10329968, 23896426, 25579632]; SERPINA3 [PMID 10329968, 23896426]; SERPINA4 [PMID 10329968, 23896426]; SERPINA6 [PMID 10329968, 23896426]; SERPINA7 [PMID 10329968, 23896426]; SERPINC1 [PMID 10329968, 23896426]; SERPIND1 [PMID 10329968, 23896426]; SERPINE1 [PMID 10329968, 21280128]; SERPINF2 [PMID 10329968, 23896426]; SERPING1 [PMID 10329968, 23896426]; TF [PMID 10329968, 23896426]; TNF [PMID 10329968]; TTR [PMID 10329968, 23896426]; VEGFA [PMID 10329968, 30724446]; VTN [PMID 10329968, 23896426].
SLC8A1 has its expression controlled by NOG [PMID 27188386]; TGFB1 [PMID 30165855].
SLC8A1 is affected by 17beta-estradiol [PMID 21795739, 30061528, 30165855, 31614463]; Arsenic [PMID 25304211]; CGP 52608 [PMID 28238834]; Ca ++ [PMID 10329968]; Copper [PMID 20971185]; FR900359 [PMID 37730182]; O-methyleugenol [PMID 32234424]; S-(1,2-dichlorovinyl)-L-cysteine [PMID 35811015]; aflatoxin B1 [PMID 27153756]; aristolochic acid A [PMID 33212167]; benzo[a]pyrene [PMID 20064835, 27901495, 35870112]; benzo[a]pyrene diol epoxide I [PMID 20382639]; benzo[e]pyrene [PMID 30157460]; bepridil [PMID 16009740]; bisphenol A [PMID 20170705, 23418087, 25181051, 27685785, 30061528, 30816183 and 4 more]; butanal [PMID 26079696]; cinnamaldehyde [PMID 19524605]; dorsomorphin [PMID 27188386]; doxorubicin [PMID 28940058, 29803840]; etoposide [PMID 29397400]; fulvestrant [PMID 31601247]; geldanamycin [PMID 26705709]; genistein [PMID 26865667]; lipopolysaccharide [PMID 35811015]; methapyrilene [PMID 30157460].
SLC8A1 is affected by nickel atom [PMID 23195993]; ozone [PMID 35430440]; paracetamol [PMID 25458485]; pentanal [PMID 26079696]; potassium chromate [PMID 22714537]; progesterone [PMID 21795739]; silicon dioxide [PMID 23623845, 23806026]; sodium atom [PMID 10329968]; succimer [PMID 26378955]; sunitinib [PMID 31533062]; thimerosal [PMID 27188386]; trichostatin A [PMID 24935251]; triclosan [PMID 30510588]; valproic acid [PMID 19101580, 23179753, 24383497, 24935251, 26272509, 27188386 and 2 more].
SLC8A1 is in a complex with RORA.